SERF2 (small EDRK-rich factor 2)
Signalling relations curated in SPIKE. Organism: Homo sapiens.

- Interacts with: GC (IP) [PMID 16713569]; NELFCD (IP) [PMID 16169070, 16713569]; RHOXF2 (Y2H) [PMID 16189514]; PSME3 (IP) [PMID 16713569]; QKI (IP) [PMID 16713569]; RBPMS (IP) [PMID 16189514, 16713569]; CHD3 (IP) [PMID 16713569]; MDFI (IP) [PMID 16713569]